Schematic presentation of noncoding RNAs which participate in drug resistance of prostate cancer
Role of noncoding RNA in drug resistance of prostate cancer. Lifeng Ding, et al. Cell Death Dis. 2021 Jun;12(6):590. PMC8187453, F2

A summary diagram of noncoding RNAs participated in the drug resistance of prostate cancer. Several miRNAs, lncRNAs and circRNAs have been found to participate in drug resistance by influencing RTK pathway related genes, apotptosis, AR-v7 and histone modification.
